Pathway: 7,8-dihydroneopterin triphosphate biosynthesis
Organism: Clostridium botulinum (strain ATCC 19397 / Type A)

Class: Cofactor biosynthesis

Sub-pathway: 7,8-dihydroneopterin triphosphate from GTP
Step 1 of 1: GTP cyclohydrolase 1, gene folE (CLB_1577), UniProt A7FU67, EC 3.5.4.16
  GTP + H2O = 7,8-dihydroneopterin 3'-triphosphate + formate + H(+) [RHEA:17473]
  Evidence for the pathway: by sequence model
